Reaction: NADH (MNXM10) + farnesal (MNXM1368736) + H(+) (MNXM1) = (2-cis,6-cis)-farnesol (MNXM1107775) + NAD(+) (MNXM8)
Mass and charge balanced.
Compounds:
- NADH (MNXM10; chebi:57945), C21H27N7O14P2, charge -2, SMILES NC(=O)C1=CN([C@@H]2O[C@H](COP(=O)([O-])OP(=O)([O-])OC[C@H]3O[C@@H](N4C=NC5=C4N=CN=C5N)[C@H](O)[C@@H]3O)[C@@H](O)[C@H]2O)C=CC1
- farnesal (MNXM1368736; chebi:24012), C15H24O, charge 0, SMILES CC(C)=CCCC(C)=CCCC(C)=CC=O
- H(+) (MNXM1; mnx:PROTON), H, charge 1, SMILES [H+]
- (2-cis,6-cis)-farnesol (MNXM1107775; chebi:42680), C15H26O, charge 0, SMILES CC(C)=CCC/C(C)=C\CC/C(C)=C\CO
- NAD(+) (MNXM8; chebi:57540), C21H26N7O14P2, charge -1, SMILES NC(=O)C1=CC=C[N+]([C@@H]2O[C@H](COP(=O)([O-])OP(=O)([O-])OC[C@H]3O[C@@H](N4C=NC5=C4N=CN=C5N)[C@H](O)[C@@H]3O)[C@@H](O)[C@H]2O)=C1

The same reaction in each source database:
- SABIO-RK: NAD+ + Farnesol = NADH + H+ + Farnesal

Names: alcohol dehydrogenase
EC numbers: 1.1.1.1 (alcohol dehydrogenase)
Source identifiers: SABIO-RK 12748
MetaNetX MNXR198676
